Heme biosynthesis orphans

Functional roles, each with the reactions it catalyses.

Cytochrome cd1 nitrite reductase (EC:1.7.2.1)
  rxn00567: H2O + Cytochrome c3+ + NO <=> Nitrite + Cytochrome c2+

Class: Cofactors, Vitamins, Prosthetic Groups, Pigments > Tetrapyrroles